A drug

## Properties
- Formula: C41H76N2O15
- Exact mass: 836.5246
- Mol weight: 837.05

## Efficacy
- Antibacterial, Protein biosynthesis inhibitor

## Targets
- 50S ribosomal subunit

## Pathways of the targets
- Ribosome (ko03010)

## Metabolism
- Enzyme: CYP3A

## Class
- Antibacterial
- DG01551  Macrolide antibiotic
- DG01874  14-membered ring macrolide antibiotic
- Metabolizing enzyme substrate
- DG01633  CYP3A/CYP3A4 substrate

This drug is Roxithromycin (JP18/USAN/INN).
KEGG drug D01710
Also called: Rulide (TN)

## Classification
- Anatomical Therapeutic Chemical (ATC) classification > J ANTIINFECTIVES FOR SYSTEMIC USE > J01 ANTIBACTERIALS FOR SYSTEMIC USE > J01F MACROLIDES, LINCOSAMIDES AND STREPTOGRAMINS > J01FA Macrolides > J01FA06 Roxithromycin
- Therapeutic category of drugs in Japan > 6  Agents against pathologic organisms and parasites > 61  Antibiotics > 614  Acting mainly on gram-positive bacteria and mycoplasma > 6149  Others
- Drug groups > Antibacterial > DG01551  Macrolide antibiotic > DG01874  14-membered ring macrolide antibiotic
- Drug groups > Metabolizing enzyme substrate > DG01633  CYP3A/CYP3A4 substrate
- Drug classes > Antibacterial > DG01551  Macrolide antibiotic
- Antimicrobials > Antibacterials > Protein biosynthesis inhibitor > Macrolide
- Antimicrobials abbreviations > Antibacterials > Protein biosynthesis inhibitor > Macrolide
- Drugs listed in the Japanese Pharmacopoeia > Chemicals
- Drug metabolizing enzymes and transporters [br08309.html] > Drug metabolizing enzymes

## Comment
- Same as: C13173
- Therapeutic category: 6149
- ATC code: J01FA06
- Product: D01710<JP>

## Cross-references
- CAS: 80214-83-1
- PubChem: 7848773
- PDB-CCD: ROX[PDBj]
- LigandBox: D01710
- NIKKAJI: J227.543K
